microRNA: hsa-miR-4740-3p
Species: Homo sapiens
Database: miRTarBase
Content: experimentally tested microRNA to target interactions; genes are those of the organism named

Weak evidence from HITS-CLIP, PMID 19536157 (1):
PARD6G

Weak evidence from HITS-CLIP, PMID 21572407 (8):
TUBD1, C1RL, FPGS, CCS, ESYT2, GMPS, TIPE1, DNAJC18

Weak evidence from HITS-CLIP, PMID 23313552 (13):
- CLPX (caseinolytic mitochondrial matrix peptidase chaperone subunit X)
- DNAL1 (dynein axonemal light chain 1)
- EPB41L1 (erythrocyte membrane protein band 4.1 like 1)
- FEM1A (fem-1 homolog A)
- KIAA1958 (KIAA1958)
- PTK6 (protein tyrosine kinase 6)
- SNAP29 (synaptosome associated protein 29)
- SNIP1 (Smad nuclear interacting protein 1)
- TAPBP (TAP binding protein)
- UBE2B (ubiquitin conjugating enzyme E2 B)
- WFDC6 (WAP four-disulfide core domain 6)
- ZNF707 (zinc finger protein 707)
- ZNF865 (zinc finger protein 865)

Weak evidence from HITS-CLIP, PMID 23706177 (1):
TMEM120B

Weak evidence from HITS-CLIP, PMID 23824327 (44):
AS3MT, BHMT2, BRMS1L, CAPZA2, CCBE1, CD99, CEACAM5, CEP43, CERS4, CFAP298, CPE, DCTN5, DENND5B, DHODH, DPP9, DUXA, ELOC, FBXO48, GATC, GINS2, GOLGA2, HINFP, HM13, KIAA0408, KREMEN1,
LINC02908, LRG1, MRM3, MTCL3, NME6, NSMCE2, PRKX, RAB3B, RASSF6, RBM3, RBM43, RESF1, RNF157, SIK2, SLC25A33, STEEP1, TMEM106B, TMEM154, VEZT

Weak evidence from HITS-CLIP, PMID 24906430 (3):
MCTS1, SLC60A2, SYK

Weak evidence from HITS-CLIP, PMID 27418678 (3):
DGKE FDFT1 FXN

Weak evidence from PAR-CLIP, HITS-CLIP, PMID 21572407 (1):
OSBPL9

Weak evidence from PAR-CLIP, PMID 20371350 (2):
GPR141, GAN

Weak evidence from PAR-CLIP, PMID 22012620 (3):
- CD300E (CD300e molecule)
- PIGV (phosphatidylinositol glycan anchor biosynthesis class V)
- SNX24 (sorting nexin 24)

Weak evidence from PAR-CLIP, PMID 22100165 (1):
APOA1

Weak evidence from PAR-CLIP, PMID 23446348 (8):
SLC27A4, THOC5, ZNF141, F2, SNTN, C15orf40, JCAD, TIGAR

Weak evidence from PAR-CLIP, PMID 23592263 (6):
- AGO3 (argonaute RISC catalytic component 3)
- ARPP19 (cAMP regulated phosphoprotein 19)
- HAVCR1 (hepatitis A virus cellular receptor 1)
- PCDHB11 (protocadherin beta 11)
- PTBP2 (polypyrimidine tract binding protein 2)
- S1PR3 (sphingosine-1-phosphate receptor 3)

Weak evidence from PAR-CLIP, PMID 26701625 (4):
AP1B1, CTTN, TOB2, SLC16A3

Weak evidence from PAR-CLIP, PMID 27292025 (27):
- RSBN1L (round spermatid basic protein 1 like)
- TIGD2 (tigger transposable element derived 2)
- ARFGEF3 (ARFGEF family member 3)
- LILRA5 (leukocyte immunoglobulin like receptor A5)
- SAMHD1 (SAM and HD domain containing deoxynucleoside triphosphate triphosphohydrolase 1)
- ITGA2 (integrin subunit alpha 2)
- MED29 (mediator complex subunit 29)
- CDKN2C (cyclin dependent kinase inhibitor 2C)
- EID2B (EP300 interacting inhibitor of differentiation 2B)
- KLHL27 (kelch like family member 27)
- CLNK (cytokine dependent hematopoietic cell linker)
- MINDY1 (MINDY lysine 48 deubiquitinase 1)
- LINC01560 (long independently transcribed non-coding RNA 1560)
- TXK (TXK tyrosine kinase)
- AGO4 (argonaute RISC component 4)
- CKS1B (CDC28 protein kinase regulatory subunit 1B)
- ANKRD62 (ankyrin repeat domain 62)
- DNASE2 (deoxyribonuclease 2, lysosomal)
- SEC22A (SEC22 homolog A, vesicle trafficking protein)
- PCYOX1 (prenylcysteine oxidase 1)
- ALDH6A1 (aldehyde dehydrogenase 6 family member A1)
- RABGAP1L (RAB GTPase activating protein 1 like)
- ZNF623 (zinc finger protein 623)
- PALM2AKAP2 (PALM2 and AKAP2 fusion)
- LPP (LIM domain containing preferred translocation partner in lipoma)
- ZNF852 (zinc finger protein 852)
- AOPEP (aminopeptidase O (putative))
